MNXR165345: antimonite:proton antiport

Reaction: PMF (MNXM01) [side 1] + antimonous acid (MNXM735893) [side 2] = PMF (MNXM01) [side 2] + antimonous acid (MNXM735893) [side 1]
Mass and charge balanced. Transport between compartments.
Compounds:
- PMF (MNXM01; mnx:PMF), H, charge 1, SMILES [H+]
- antimonous acid (MNXM735893; chebi:49870), H3O3Sb, charge 0, SMILES [H]O[Sb](O[H])O[H]

The same reaction in each source database:
- MetaCyc RXN3O-9786 (antimonite:proton antiport): H+ [outside] + antimonous acid [inside] => H+ [inside] + antimonous acid [outside]
